Pathway: iron-sulfur cluster biosynthesis
Organism: Rickettsia bellii (strain RML369-C)

Class: Cofactor biosynthesis

Member: Cysteine desulfurase IscS, gene iscS (RBE_0947), UniProt Q1RHY6, EC 2.8.1.7
  (sulfur carrier)-H + L-cysteine = (sulfur carrier)-SH + L-alanine [RHEA:43892]
  Cofactors: pyridoxal 5'-phosphate
  Location: Cytoplasm
  Evidence for the pathway: by sequence model
